Caption: Mitochondrial dysfunction signaling pathway regulated by CDDO-Me in Ec109 cells. Notes: Ec109 cells were treated with 0.5 μM CDDO-Me for 24 hours and the protein samples were subject to quantitative proteomic analysis. Red indicates an upregulation; green indicates a downregulation. The intensity of green and red molecule colors indicates the degree of down- or upregulation, respectively. Solid arrows indicate direct interaction and dashed arrows indicate indirect interaction. Abbreviations: CDDO-Me, methyl ester of 2-cyano-3,12-dioxoolean-1,9-dien-28-oic acid.
Paper: The therapeutic response of CDDO-Me in the esophageal squamous cell carcinoma (ESCC) cells is mediated by CaMKIIα. Yan-Yang Wang, et al. Am J Transl Res. 2016;8(4):1695-1707. PMC4859898, Figure 3
Pathway figure: Mitochondrial dysfunction signaling pathway regulated by CDDO-Me in Ec109 cells
